Pathway figure: Canonical/ Classical pathway and the Non- Canonical/ Alternative pathway of NF-KB
Paper: Role of Nuclear Factor Kappa B (NF-KB) Signalling in Neurodegenerative Diseases: An Mechanistic Approach. Shareen Singh, et al. Curr Neuropharmacol. 2020 Oct;18(10):918-935. PMC7709146, F2
Candidate Homo sapiens genes, from OCR of the figure and alias matching: CHUK, IKBKG, IKBKB, NLK, REL, RELB

Caption: Canonical/ Classical pathway and the Non- Canonical/ Alternative pathway of NF-KB. In the canonical pathway, the toll-like receptor gets activated by large stimuli and binding of ligand and recruiting the activation of IKB complex (IKK) complex, and then phosphorylates inhibitory enzyme (IKB) getting degraded by ubiquination. Further, the activated NF-KB complex (p50/p65) translocates into the nucleus to transcribe genes. In Non-canonical/alternative pathway, the activation of NF-KB inducing kinase (NIK) in response to very small stimuli (lymphotoxin B, B cell-activating factor) carries the intracellular signaling. The NIK phosphorylates the 2 IKK –alpha subunits phosphorylating p100, further activating heterodimer p52/RelB complex to translocate into the nucleus. (A higher resolution / colour version of this figure is available in the electronic copy of the article).
